Anisomycin
Bos taurus, Comparative Toxicogenomics Database, MeSH D000841

Anisomycin results in increased expression of protein:
- ARG1 (PMID 21289285)

Interactions in context:
- 4-(4-fluorophenyl)-2-(4-hydroxyphenyl)-5-(4-pyridyl)imidazole inhibits the reaction [Anisomycin results in increased expression of ARG1 protein] (PMID 21289285)
- Anisomycin inhibits the reaction [[Ionomycin results in increased activity of NOS2 protein] which results in increased chemical synthesis of Nitric Oxide] (PMID 21289285)
